Curated chemical-gene interactions, Comparative Toxicogenomics Database
Organism: Mus musculus

The compound analog binds to protein:
- Tspo (PMID 16495062)

Effects on cell and tissue processes:
- the compound analog results in increased negative regulation of cell population proliferation, in RAW 264.7 Cells (PMID 35489549)
- the compound analog inhibits the reaction [Vitamin A results in increased positive regulation of retinoic acid receptor signaling pathway], in Embryo, Mammalian, Fibroblasts, Cell Line (PMID 26820057)

Compound: Quinolines (MeSH D011804)
